Caption: Glutathione pathway and antioxidative stress. Glutathione is synthesized by three substances glutamate, cysteine, and glycine. Glutathione can eliminate ROS and act as an electron donor for GSH-Px to reduce peroxides. TBHQ activates Nrf2, and Nrf2 positively regulates GST. GST is a ROS detoxification enzyme that eliminates ROS. At the same time, Nrf2 promotes the expression of GCL. GCL is the rate-limiting enzyme for glutathione synthesis. Nrf2 can also regulate GSH-Px and GR, which coordinate the regulation of glutathione regeneration. ROS is also involved in the oxidation of thiols to disulfides, which can be reversed by glutathione. TBHQ: tert-butyl hydroquinone; Nrf2: nuclear factor E2 related factor 2; GCL: glutamate-cysteine ligase; GSH-Px: glutathione peroxidase; GR: glutathione reductase; GST: glutathione S-transferase.
Paper: TBHQ-Overview of Multiple Mechanisms against Oxidative Stress for Attenuating Methamphetamine-Induced Neurotoxicity. Yuan-Ling Zhao, et al. Oxid Med Cell Longev. 2020;2020:8874304. PMC7735854, F3
Pathway figure: Glutathione pathway and antioxidative stress
